# Tumor necrosis factor
Organism: Homo sapiens
Source: UniProt family, family

Members (18):
- CD40LG, CD70, EDA, FASLG, LTA, LTB, TNF, TNFSF10, TNFSF11, TNFSF12, TNFSF13, TNFSF13B, TNFSF14, TNFSF15, TNFSF18, TNFSF4, TNFSF8, TNFSF9